# Trachea
Organism: Homo sapiens
Source: UniProt tissue, tissue

Members (205):
- ABCA13, ABCA7, ABCB10, ACP4, ADAM28, ADAP2, AGR2, AKR1A1, ALKAL1, APOL2, APOL3, APOL4, ARAP1, ARAP2, ARHGEF5, ARRDC3, ASPN, ATP2A3, B3GAT2, B3GNT3, BACE2, BEST4, BEX1, BIVM, BPIFA1, BPIFB1, C1GALT1C1, CCDC68, CCL13, CCL19, CCL21, CCL28, CD109, CERKL, CFAP45, CHST6, CHST8, CHST9, CLCA2, CLUAP1, CNTRL, COL21A1, COLEC10, CSE1L, CXCL17, CYP2A13, CYP2S1, CYP4F3, DDX60, DEFB103B
- DEFB4A, DHRS3, DHRS9, DIO2, DLG5, DMBT1, DNAAF1, DNAH1, DNAH10, DNAH2, DNAH3, DNAH6, DNAH7, DNAI2, DNAJB13, DUOX1, DUSP23, DYNLT2, EAF2, ELF3, ERV3-1, ERVFC1, ERVFRD-1, ERVS71-1, ERVW-1, ESRRG, FAM110A, FAM110B, FAM110C, FDCSP, FLG, FLG2, FNDC3A, FOLH1, FOXQ1, GABBR1, GADD45GIP1, GAL3ST4, GALNT6, GAS8, GCNT3, GGT7, GLCCI1, GLYATL2, GOLM1, GSDMC, HAMP, HR, HSD17B7, IL17RC
- IL18RAP, IL25, IL31, IL31RA, INMT, IYD, KERA, KLHL5, KLK7, KLK9, LCN2, LGR4, LMBR1L, LRRC1, LRRC3, MAK, MOGAT3, MSMB, MSMP, MUC13, MUC4, MYH11, NEK11, NFATC2, NFIL3, NKX3-2, NMUR2, NPBWR1, NPHP1, NPW, NUPR1, NWD1, ODF2L, OSBPL3, OSBPL7, PCOLCE2, PECAM1, PLVAP, PNMA3, POMGNT1, PROM2, PRR7, PRSS22, PTGES2, PTH2, PTPRN2, RAB6C, RAET1E, RAET1L, RASAL1
- RHPN2, RSPH1, RSPH4A, RSPO1, SCAMP5, SCGB1D2, SCGB2A1, SCGB3A2, SERPINA2, SIGLEC12, SIGLEC9, SLAMF7, SLC22A3, SLC22A4, SLC28A3, SLC44A4, SLC4A11, SLC4A8, SLC6A14, SLIT2, SMAP1, SMARCD3, SPAG16, SPDYA, SPINT2, SPRR1B, SPRR2B, SRPX2, STK33, STMN1, SULT2B1, SUSD2, SYTL1, TACC2, TEKT2, TFEC, TMEM9, TMPRSS11D, TMPRSS7, TNFRSF11B, TNFRSF6B, TRIP10, TTBK1, TTLL3, UBE2V1, UNC45A, USH2A, VSIG2, VSIR, WFDC12
- WFDC6, WFDC8, XG, XKRX, ZACN